# BEX1
Organism: Homo sapiens
Identifier: Q9HBH7
Protein name: Protein BEX1

Regulation collected from pathway and interaction resources:
1. Signalling regulators without a cited paper, each acts on BEX1: AKT1 [iPTMnet]
2. E2F4 (Transcription factor E2F4) regulates transcription of BEX1 [HTRIdb; PMID 17531812]
3. Binding partners, no direction known: GSK3B [BioGRID, HINT; PMID 16498402]; MDFI [HuRI, IntAct; PMID 25416956, 32296183]; OMP [HINT, HPRD; PMID 12054873, 12911636]

Intercellular roles and location: intracellular